ModelSEED model template for microbial. Each reaction is followed by the functional roles that bring it into a model.

NADPH + O2 + H+ + 9beta-Pimara-7,15-dien-19-ol => 2 H2O + NADP + 9beta-Pimara-7,15-dien-19-al (rxn16704; conditional)
NADPH + O2 + 9beta-Pimara-7,15-dien-19-al => H2O + NADP + 9beta-Pimara-7,15-dien-19-oate (rxn16705; conditional)
Acetyl-CoA + dTDP-3-amino-3,6-dideoxy-alpha-D-galactopyranose => CoA + H+ + dTDP-3-acetamido-3,6-dideoxy-alpha-D-galactopyranose (rxn16713; conditional)
H2O + 7-Methylguanosine 5'-diphosphate => Phosphate + H+ + 7-Methylguanosine 5'-phosphate (rxn16717; gapfilling)
H2O + Farnesyldiphosphate <=> PPi + Cubebol (rxn16729; conditional)
Farnesyldiphosphate => PPi + gamma-Curcumene (rxn16732; conditional)
Farnesyldiphosphate => PPi + (-)-alpha-Cuprenene (rxn16733; conditional)
H2O + Farnesyldiphosphate => PPi + (+)-T-Muurolol (rxn16736; gapfilling)
dTDP-4-oxo-6-deoxy-D-glucose <=> dTDP-3-dehydro-6-deoxy-alpha-D-galactopyranose (rxn16742; conditional)
Squalene 2,3-oxide => Shionon (rxn16744; conditional)
Squalene 2,3-oxide => Parkeol (rxn16745; conditional)
Squalene 2,3-oxide => Glutinol (rxn16747; conditional)
Prosolanapyrone III => (-)-Solanapyrone A (rxn16756; conditional)
O2 + Thymine + FMNH2 => FMN + (Z)-2-Methylureidoacrylate peracid (rxn16777; conditional)
H2O + 2 Cytochrome c3+ + Lupanine <=> 2 Cytochrome c2+ + 17-Hydroxylupanine (rxn16778; conditional)
S-Adenosyl-L-methionine + 2-Oxo-5-guanidinopentanoate => S-Adenosyl-homocysteine + H+ + 5-Guanidino-3-methyl-2-oxopentanoate (rxn16779; conditional)
S-Adenosyl-L-methionine + Geranyldiphosphate => S-Adenosyl-homocysteine + H+ + (E)-2-Methylgeranyl diphosphate (rxn16780; conditional)
Phosphate + Chitobiose => N-Acetyl-D-glucosamine + N-Acetyl-alpha-D-glucosamine 1-phosphate (rxn16784; gapfilling)
Phosphate + Chitobiose => N-Acetyl-beta-D-glucosamine + N-Acetyl-alpha-D-glucosamine 1-phosphate (rxn16785; gapfilling)
ATP + Maltose => ADP + H+ + alpha-Maltose 1-phosphate (rxn16792; gapfilling)
ATP + UDP-N-acetylglucosamine => ADP + H+ + UDP-N-acetyl-D-glucosamine 3'-phosphate (rxn16793; conditional)
H2O + (Z)-2-Methylureidoacrylate peracid <=> H+ + Carbamate + (Z)-2-Methylperoxyaminoacrylate (rxn16796; conditional)
H2O + H+ + (Z)-2-Methylureidoacrylate peracid => CO2 + NH3 + (Z)-2-Methylperoxyaminoacrylate (rxn16797; conditional)
Geranyldiphosphate <=> PPi + Tricyclene (rxn16808; conditional)
Geranyldiphosphate => PPi + beta-Ocimene (rxn16809; conditional)
Geranyldiphosphate => PPi + (+)-3-Carene (rxn16810; conditional)
H2O + Geranyldiphosphate <=> PPi + 1,8-Cineol (rxn16811; conditional)
Geranyldiphosphate <=> PPi + (+)-Camphene (rxn16817; conditional)
Geranyldiphosphate <=> PPi + (-)-Comphene (rxn16818; conditional)
2 NO <=> O2 + N2 (rxn16842; gapfilling)
Acyl-[acyl-carrier protein] + ACYL-SN-GLYCEROL-3P <=> ACP + L-PHOSPHATIDATE (rxn16846; gapfilling)
ATP + L-1-phosphatidyl-inositols <=> ADP + H+ + CPD-177 (rxn16849; gapfilling)
ATP + L-1-phosphatidyl-inositols <=> ADP + H+ + CPD-1108 (rxn16850; gapfilling)
D-ARABINOSE + NAD-P-OR-NOP <=> H+ + D-Arabinono-1,4-lactone + NADH-P-OR-NOP (rxn16854; gapfilling)
3beta-Hydroxy-4beta-methyl-5alpha-cholest-7-ene-4alpha-carboxylate + NAD-P-OR-NOP <=> CO2 + 4alpha-Methyl-5alpha-cholest-7-en-3-one + NADH-P-OR-NOP (rxn16861; gapfilling)
NAD + L-3-HYDROXYACYL-COA <=> NADH + H+ + 3-KETOACYL-COA (rxn16867; gapfilling)
H+ + p-hydroxyphenylpyruvate + NADH-P-OR-NOP <=> (R)-3-(4-Hydroxyphenyl)lactate + NAD-P-OR-NOP (rxn16869; gapfilling)
NAD + D-Mannitol <=> NADH + H+ + MANNOSE (rxn16872; gapfilling)
DL-Glyceryl 1-phosphate + NAD-P-OR-NOP <=> H+ + Glycerone-phosphate + NADH-P-OR-NOP (rxn16873; gapfilling)
NAD + 4-(Phosphonooxy)-L-threonine <=> NADH + H+ + 2-Amino-3-oxo-4-phosphonooxybutyrate (rxn16876; gapfilling)
L-Idonate + NAD-P-OR-NOP <=> H+ + 5-Dehydrogluconate + NADH-P-OR-NOP (rxn16877; gapfilling)
Isoamyl alcohol + NAD-P-OR-NOP <=> H+ + 3-Methylbutanal + NADH-P-OR-NOP (rxn16878; gapfilling)
NADP + GUANOSINE_DIPHOSPHATE_FUCOSE <=> NADPH + H+ + GDP-4-dehydro-D-rhamnose (rxn16880; conditional)
  requires: GDP-L-fucose synthetase (EC 1.1.1.271)
(2R)-3-Sulfolactate + NAD-P-OR-NOP <=> H+ + 3-Sulfopyruvate + NADH-P-OR-NOP (rxn16881; gapfilling)
2'-Deoxymugineic acid + NAD-P-OR-NOP <=> H+ + 3''-Deamino-3''-oxonicotianamine + NADH-P-OR-NOP (rxn16884; gapfilling)
6-Phospho-D-gluconate + NAD-P-OR-NOP <=> H+ + 6-Phospho-2-dehydro-D-gluconate + NADH-P-OR-NOP (rxn16890; gapfilling)
CO2 + Glycerate + NAD-P-OR-NOP <=> 2 H+ + Oxaloglycolate + NADH-P-OR-NOP (rxn16893; gapfilling)
D-Lactate + 2 Oxidized-cytochromes-c553 <=> Pyruvate + 2 H+ + 2 Reduced-cytochromes-c553 (rxn16894; gapfilling)
O2 + D-Mannitol => H2O2 + MANNOSE (rxn16899; gapfilling)
Dithiothreitol + Vitamin K1 oxide => Oxidized dithiothreitol + 3-Hydroxy-vitamin K (rxn16900; gapfilling)
Quinate + Quinones <=> 5-Dehydroquinate + Reduced-Quinones (rxn16901; gapfilling)
D-Fructose + beta-D-Glucose <=> Gluconolactone + Sorbitol (rxn16994; gapfilling)
L-Ascorbate + FERRICYTOCHROME-B5 <=> 2 H+ + Ascorbate radical + FERROCYTOCHROME-B5 (rxn16998; gapfilling)
2 Cytochromes-C-Oxidized + Ubiquinols <=> 2 H+ + 2 Cytochromes-C-Reduced + Ubiquinones (rxn16999; gapfilling)
H+ + Reduced nicotinamide riboside + Quinones <=> N-Ribosylnicotinamide + Reduced-Quinones (rxn17001; gapfilling)
Alkyl-Hydro-Peroxides + 2 PROT-CYS <=> H2O + Alcohols + Protein-Disulfides (rxn17048; gapfilling)
H2 + Menaquinones <=> Menaquinols (rxn17049; gapfilling)
4 H2O + O2 + 4 S <=> 4 H+ + 2 Sulfite + 2 H2S (rxn17061; gapfilling)
O2 + 2-Oxoglutarate + L-Proline => CO2 + Succinate + trans-L-3-Hydroxyproline (rxn17064; gapfilling)
O2 + 3 H+ + Anthranilate + NADH-P-OR-NOP <=> CO2 + NH3 + Catechol + NAD-P-OR-NOP (rxn17066; gapfilling)
O2 + H+ + Flavaprenin + NADH-P-OR-NOP <=> H2O + Leachianone G + NAD-P-OR-NOP (rxn17068; gapfilling)
2 NADPH + 2 O2 + 2 H+ + L-Isoleucine => 3 H2O + 2 NADP + CO2 + (E)-2-methylbutanal oxime (rxn17073; gapfilling)
NADPH + O2 + H+ + 4-Hydroxybenzyl cyanide => H2O + NADP + (S)-4-Hydroxymandelonitrile (rxn17081; gapfilling)
O2 + H+ + CMP-N-acetylneuraminate + NADH-P-OR-NOP <=> H2O + CMP-NeuNGc + NAD-P-OR-NOP (rxn17082; gapfilling)
O2 + 2 H+ + 4-Hydroxybenzoate + NADH-P-OR-NOP <=> H2O + CO2 + Quinol + NAD-P-OR-NOP (rxn17091; gapfilling)
O2 + 4'-Hydroxyacetophenone + NADH-P-OR-NOP <=> H2O + 4-Hydroxyphenylacetate + NAD-P-OR-NOP (rxn17098; gapfilling)
O2 + H+ + Lithocholate + NADH-P-OR-NOP <=> H2O + Murideoxycholic acid + NAD-P-OR-NOP (rxn17110; gapfilling)
O2 + H+ + 5beta-Cholestane-3alpha,7alpha-diol + NADH-P-OR-NOP <=> H2O + 3alpha,7alpha,12alpha-Trihydroxycoprostane + NAD-P-OR-NOP (rxn17112; gapfilling)
O2 + Cholesterol + Reduced-adrenal-ferredoxins <=> H2O + Pregnenolone + Isohexanal + Oxidized-adrenal-ferredoxins (rxn17115; gapfilling)
O2 + Anthranilate + TETRA-H-BIOPTERIN => H2O + 3-Hydroxyanthranilate + BIOPTERIN (rxn17116; gapfilling)
O2 + 2 H+ + CMP-N-acetylneuraminate + 2 FERROCYTOCHROME-B5 <=> H2O + CMP-NeuNGc + 2 FERRICYTOCHROME-B5 (rxn17117; gapfilling)
O2 + 2 H+ + strcoa + 2 FERROCYTOCHROME-B5 <=> 2 H2O + cis-octadec-9-enoyl-coa + 2 FERRICYTOCHROME-B5 (rxn17118; gapfilling)
O2 + Stearoyl-[acyl-carrier protein] + Donor-H2 <=> 2 H2O + Acceptor + Oleoyl-ACPs (rxn17120; gapfilling)
O2 + Linoleoyl-CoA + Donor-H2 <=> 2 H2O + gamma-Linolenoyl-CoA + Acceptor (rxn17121; gapfilling)
O2 + ACYL-COA + Donor-H2 <=> 2 H2O + Acceptor + Delta-11-acyl-CoAs (rxn17123; gapfilling)
O2 + H+ + Lathosterol + NADH-P-OR-NOP <=> 2 H2O + Provitamin D3 + NAD-P-OR-NOP (rxn17125; gapfilling)
O2 + Androstenedione + Donor-H2 <=> H2O + Testololactone + Acceptor (rxn17129; gapfilling)
O2 + Vitamin K1 + Donor-H2 <=> H2O + Vitamin K1 oxide + Acceptor (rxn17131; gapfilling)
O2 + H+ + Myristoyl-CoA + NADH-P-OR-NOP <=> 2 H2O + (11E)-Tetradecenoyl-CoA + NAD-P-OR-NOP (rxn17133; gapfilling)
O2 + H+ + Myristoyl-CoA + NADH-P-OR-NOP <=> 2 H2O + (11Z)-Tetradecenoyl-CoA + NAD-P-OR-NOP (rxn17134; gapfilling)
O2 + H+ + Linoleate + NADH-P-OR-NOP <=> 2 H2O + Crepenynate + NAD-P-OR-NOP (rxn17135; gapfilling)
O2 + Cholesterol + Donor-H2 <=> H2O + 25-Hydroxycholesterol + Acceptor (rxn17144; gapfilling)
2 H+ + O2- + Reduced-Rubredoxins <=> H2O2 + Oxidized-Rubredoxins (rxn17145; gapfilling)
H2O + Deoxy-Ribonucleoside-Triphosphates + Ox-Thioredoxin <=> Red-Thioredoxin + Ribonucleoside-Triphosphates (rxn17147; gapfilling)
H2O + Phenylacetyl-CoA + 2 Quinones <=> Phenylglyoxylyl-CoA + 2 Reduced-Quinones (rxn17148; gapfilling)
H2O + (25R)-3alpha,7alpha,12alpha-Trihydroxy-5beta-cholestan-26-oyl-CoA + Acceptor <=> (24R)-hydroxy,(25R)-trihydroxycholestanoyl-CoA + Donor-H2 (rxn17195; gapfilling)
H2O + NAD + CoA + 3-Oxo-2-methylpropanoate <=> NADH + H+ + Propionyl-CoA + H2CO3 (rxn17200; gapfilling)
H2O + NAD + CoA + (S)-Methylmalonate semialdehyde <=> NADH + H+ + Propionyl-CoA + H2CO3 (rxn17201; gapfilling)
H2O + Allysine + NAD-P-OR-NOP <=> 2 H+ + L-2-Aminoadipate + NADH-P-OR-NOP (rxn17202; gapfilling)
H2O + CO + 2 Cytochromes-B561-Ox <=> CO2 + 3 H+ + 2 Cytochromes-B561-Red (rxn17204; gapfilling)
O2 + 2 H+ + p-hydroxyphenylpyruvate => H2O + CO2 + 4-Hydroxyphenylacetate (rxn17205; gapfilling)
CO2 + BCAA-dehydrogenase-2MP-DH-lipoyl => H+ + 3-Methyl-2-oxobutanoate + BCAA-dehydrogenase-lipoyl (rxn17206; gapfilling)
H2O + CO + Oxidized-ferredoxins <=> CO2 + 3 H+ + Reduced-ferredoxins (rxn17208; gapfilling)
H2O + Aldehydes + 2 Oxidized-ferredoxins <=> 2 H+ + Carboxylates + 2 Reduced-ferredoxins (rxn17209; gapfilling)
H2O + Glyceraldehyde3-phosphate + 2 Oxidized-ferredoxins => 3 H+ + 3-Phosphoglycerate + 2 Reduced-ferredoxins (rxn17211; gapfilling)
CoA + 3-Methyl-2-oxobutanoate + Oxidized-ferredoxins => CO2 + H+ + Isobutyryl-CoA + Reduced-ferredoxins (rxn17212; gapfilling)
CoA + Indolepyruvate + Oxidized-ferredoxins => CO2 + H+ + S-2-(Indol-3-yl)acetyl-CoA + Reduced-ferredoxins (rxn17213; gapfilling)
H2O + Acceptor + Aldehydes <=> H+ + Carboxylates + Donor-H2 (rxn17214; gapfilling)
H2O + Arsenite + 2 Oxidized-Azurins <=> 3 H+ + Arsenate + 2 Reduced-Azurins (rxn17216; gapfilling)
H2O + Arsenite + Acceptor <=> H+ + Arsenate + Donor-H2 (rxn17217; gapfilling)
H2O + Methanamine + Acetylphosphate + Ox-Thioredoxin <=> Phosphate + H+ + Sarcosine + Red-Thioredoxin (rxn17219; gapfilling)
Phosphate + H+ + BET + Red-Thioredoxin => H2O + Acetylphosphate + (CH3)3N + Ox-Thioredoxin (rxn17220; gapfilling)
NADPH + H+ + 2-hydroxy-6-oxo-6-phenyl-2,4-hexadienoate => NADP + 2,6-Dioxo-6-phenylhexanoate (rxn17221; gapfilling)
2 ADP + 2 Phosphate + Cyclohexa-1,5-dienecarbonyl-CoA + Oxidized-ferredoxins <=> 2 H2O + 2 ATP + Benzoyl-CoA + Reduced-ferredoxins (rxn17231; gapfilling)
13,14-Dihydroretinol + Acceptor <=> Retinol + Donor-H2 (rxn17236; gapfilling)
H2O + NAD + (3S,5S)-3,5-diaminocaproate => NADH + NH3 + H+ + (S)-5-Amino-3-oxohexanoate (rxn17239; gapfilling)
H2O + L-Aspartate + NAD-P-OR-NOP <=> NH3 + Oxaloacetate + H+ + NADH-P-OR-NOP (rxn17240; gapfilling)
Tetrahydropteridine + NAD-P-OR-NOP <=> H+ + Dihydropteridine + NADH-P-OR-NOP (rxn17245; gapfilling)
H2O + Oxidized glutathione + Pyrimidodiazepines <=> 2 GSH + 6-Pyruvoyltetrahydropterin (rxn17249; gapfilling)
ETF-Reduced + Ubiquinones <=> ETF-Oxidized + Ubiquinols (rxn17250; gapfilling)
H2O + (CH3)2NH + ETF-Oxidized <=> Formaldehyde + Methanamine + ETF-Reduced (rxn17252; gapfilling)
H2O + (CH3)3N + ETF-Oxidized <=> Formaldehyde + (CH3)2NH + ETF-Reduced (rxn17253; gapfilling)
H2O + N6-Dimethylallyladenine + Acceptor <=> Adenine + 3-Methylbut-2-enal + Donor-H2 (rxn17254; gapfilling)
H+ + 5,10-Methylenetetrahydromethanopterin + Oxidized-Factor-F420 <=> 5,10-Methenyltetrahydromethanopterin + Reduced-Factor-F420 (rxn17255; gapfilling)
NAD-P-OR-NOP + Protein-Dithiols <=> H+ + NADH-P-OR-NOP + Protein-Disulfides (rxn17257; gapfilling)
NADP + HCN + Cbl <=> NADPH + Dicopac (rxn17259; gapfilling)
H2O + 2-Acetamidofluorene + NAD-P-OR-NOP <=> H+ + N-Hydroxy-2-acetamidofluorene + NADH-P-OR-NOP (rxn17261; gapfilling)
H2O + 4-Hydroxyaminoquinoline N-oxide + 2 NAD-P-OR-NOP <=> 2 H+ + 4-Nitroquinoline 1-oxide + 2 NADH-P-OR-NOP (rxn17262; gapfilling)
7 H+ + Nitrite + 6 Cytochromes-C-Reduced => 2 H2O + NH3 + 6 Cytochromes-C-Oxidized (rxn17263; gapfilling)
H2O + (CH3)3N + 2 Cytochromes-C-Oxidized <=> 3 H+ + (CH3)3NO + 2 Cytochromes-C-Reduced (rxn17265; gapfilling)
3 H+ + Nitrate + 2 Reduced-ferredoxins => H2O + Nitrite + 2 Oxidized-ferredoxins (rxn17266; gapfilling)
Hydrazine + 2 Acceptor <=> N2 + 2 Donor-H2 (rxn17267; gapfilling)
H2O + Ox-Thioredoxin + Protein-L-methionine <=> Protein-L-methionine-R-S-oxides + Red-Thioredoxin (rxn17270; gapfilling)
H2O + L-Methionine + Ox-Thioredoxin <=> L-Methionine (S)-S-oxide + Red-Thioredoxin (rxn17271; gapfilling)
H2O + L-Methionine + Ox-Thioredoxin <=> L-Methionine (R)-S-oxide + Red-Thioredoxin (rxn17272; gapfilling)
2 GSH + Cystine <=> 2 L-Cysteine + Oxidized glutathione (rxn17273; gapfilling)
Oxidized glutathione + Xanthine-dehydrogenases <=> 2 GSH + Xanthine-oxidases (rxn17274; gapfilling)
3-phosphoadenylylsulfate + Red-Thioredoxin => Adenosine 3-5-bisphosphate + H+ + Sulfite + Ox-Thioredoxin (rxn17275; gapfilling)
2 H2S2O3 + Quinones <=> Tetrathionate + Reduced-Quinones (rxn17277; gapfilling)
ATP + peroxiredoxin-(S-hydroxy-S-oxocysteine) + Protein-Dithiols <=> ADP + Phosphate + peroxiredoxin-(S-hydroxycysteine) + Protein-Disulfides (rxn17368; gapfilling)
S + Donor-H2 <=> H2S + Acceptor (rxn17373; gapfilling)
H+ + Cl- + TCE + Acceptor <=> PCE + Donor-H2 (rxn17374; gapfilling)
NADP + 11-Beta-Hydroxysteroids1 <=> NADPH + H+ + 11-Oxosteroids (rxn17377; gapfilling)
(5Z)-(15S)-11alpha-Hydroxy-9,15-dioxoprostanoate + NAD-P-OR-NOP <=> H+ + (5Z,13E)-11alpha-Hydroxy-9,15-dioxoprost-13-enoate + NADH-P-OR-NOP (rxn17381; gapfilling)
1-Lysophosphatidates + ACYL-COA <=> CoA + L-PHOSPHATIDATE (rxn17382; gapfilling)
ACYL-COA + CPD-409 <=> CoA + 1,2-Diacyl-sn-glycerol (rxn17383; gapfilling)
H2O + 2-Furoyl-CoA + Acceptor <=> H+ + S-(5-Hydroxy-2-furoyl)-CoA + Donor-H2 (rxn17386; gapfilling)
2-Methylbutyryl-CoA + ETF-Oxidized <=> Tiglyl-CoA + ETF-Reduced (rxn17390; gapfilling)
(2S,3S)-2-hydroxybutane-1,2,3-tricarboxylate <=> H2O + cis-2-Methylaconitate (rxn17391; gapfilling)
H2O + Oxaloacetate + Propionyl-CoA => CoA + H+ + (2S,3S)-2-hydroxybutane-1,2,3-tricarboxylate (rxn17392; gapfilling)
NADPH + O2 + H+ + 2-Octaprenyl-6-methoxyphenol => H2O + NADP + 2-Octaprenyl-6-methoxy-1,4-benzoquinol (rxn17394; gapfilling)
H2O + 2-Hydroxy-6-oxo-hept-2,4-dienoate => Acetate + H+ + 2-keto-4-pentenoate (rxn17395; gapfilling)
CoA + 2-Oxobutyrate + Oxidized-ferredoxins => CO2 + H+ + Propionyl-CoA + Reduced-ferredoxins (rxn17398; gapfilling)
CoA + 2-Oxoglutarate + 2 Oxidized-ferredoxins => CO2 + H+ + Succinyl-CoA + 2 Reduced-ferredoxins (rxn17399; gapfilling)
H2O + 2-keto-4-pentenoate <=> 4-Hydroxy-2-oxovalerate (rxn17400; gapfilling)
H2O + 2-phospho-L-ascorbate <=> Phosphate + L-Ascorbate + H+ (rxn17401; gapfilling)
S-Adenosyl-L-methionine + PROTEIN-C-TERMINAL-S-ETC-CYSTEINE <=> S-Adenosyl-homocysteine + PROTEIN-C-TERMINAL-S-FARNESYL-L-CYSTEINE (rxn17402; gapfilling)
NADP + 2 S-Adenosyl-homocysteine + H+ + 2 METHIONINE-SYNTHASE-METHYLCOBALAMIN <=> NADPH + 2 S-Adenosyl-L-methionine + 2 Methionine-synthase-cob-II-alamins (rxn17411; gapfilling)
S-Adenosyl-L-methionine + Arsenite <=> S-Adenosyl-homocysteine + H+ + Methylarsonate (rxn17412; gapfilling)
2 S-Adenosyl-L-methionine + Myricetin <=> 2 S-Adenosyl-homocysteine + H+ + Syringetin (rxn17415; gapfilling)
S-Adenosyl-L-methionine + L-1-PHOSPHATIDYL-ETHANOLAMINE <=> S-Adenosyl-homocysteine + H+ + CPD-405 (rxn17417; gapfilling)
S-Adenosyl-L-methionine + m7G5-pppR-mRNAs <=> S-Adenosyl-homocysteine + H+ + m7G5-pppRm-mRNAs (rxn17421; gapfilling)
S-Adenosyl-L-methionine + tRNA-Holder <=> S-Adenosyl-homocysteine + tRNA-Containing-5MeAminoMe-2-ThioU (rxn17424; gapfilling)
S-Adenosyl-L-methionine + 3-demethylubiquinol-9 <=> S-Adenosyl-homocysteine + H+ + ubiquinol(9) (rxn17428; conditional)
S-Adenosyl-L-methionine + CPD-405 <=> S-Adenosyl-homocysteine + H+ + CPD-160 (rxn17432; gapfilling)
S-Adenosyl-L-methionine + DNA-Adenines <=> S-Adenosyl-homocysteine + H+ + DNA-6-Methyl-Amino-Purines (rxn17434; gapfilling)
5-10-Methylenetetrahydrofolate + FADH2 + tRNA-with-uridine-54 <=> FAD + Tetrahydrofolate + tRNA-with-ribothymidine-54 (rxn17435; gapfilling)
S-Adenosyl-L-methionine + Protein-Histidines <=> S-Adenosyl-homocysteine + H+ + Protein-N-methyl-histidines (rxn17439; gapfilling)
Carbamoylphosphate + HYDROXYMETHYLCEPH-3-EM-4-CARBOXYLATE <=> Phosphate + 3-CARBAMOYLOXYMETHYLCEPHEM (rxn17442; gapfilling)
Palmitoyl-CoA + Myelin-proteolipids <=> CoA + Palmitoyl-Myelin-proteolipids (rxn17444; gapfilling)
H+ + H4MPT + Formyl-methanofurans => 5-Formyl-H4MPT + Methanofurans (rxn17445; gapfilling)
1-Alkenylglycerophosphocholine + ACYL-COA <=> CoA + PLASMENYLCHOLINE (rxn17448; gapfilling)
Acetyl-CoA + 1-Alkyl-sn-glycerol-3-phosphates <=> CoA + 1-Alkyl-2-acetyl-sn-glycero-3-phosphates (rxn17449; gapfilling)
Malonyl-CoA + Flavonol-3-O-B-D-Glucosides <=> CoA + Flavonol-3-O-6-O-Malonyl-B-D-Glu (rxn17450; gapfilling)
Acetyl-CoA + N-Hydroxy-Arylamines <=> CoA + N-Acetoxy-Arylamines (rxn17451; gapfilling)
1-Alkenylglycerophosphoethanolamines + ACYL-COA <=> CoA + Alkyl-enyl-acyl-gly-P-EtOH-amines (rxn17452; gapfilling)
1-Alkyl-2-acetyl-sn-glycerol + ACYL-COA <=> CoA + 1-O-ALKYL-2-ACETYL-3-ACYL-SN-GLYCEROL (rxn17453; gapfilling)
Acetyl-CoA + Ribosomal-Protein-L-Alanines <=> CoA + Ribosomal-Protein-N-Acetyl-L-Alanines (rxn17454; gapfilling)
Lecithin + CRPB-all-trans-Retinol <=> 2-Acylglycero-Phosphocholines + All-trans-Retinyl-Esters + Cellular-Retinol-Binding-Proteins (rxn17456; gapfilling)
Acyl-[acyl-carrier protein] + SN-3-D-GALACTOSYL-SN-2-ACYLGLYCEROL <=> ACP + D-Galactosyl-12-diacyl-glycerols (rxn17457; gapfilling)
1-Alkyl-sn-glycero-3-phosphoethanolamine + Organyl-acyl-glycero-phosphocholines <=> 1-Alkyl-sn-glycero-3-phosphocholines + Alkyl-acyl-gly-P-EtOH-amines (rxn17459; gapfilling)
1-RADYL-2-ACYL-SN-GLYCERO-3-PHOSPHOLIPID + Alkyl-acetyl-glycero-phosphocholines <=> 1-Radyl-2-acetyl-sn-glycero-3-phospholipid + 1-Alkyl-sn-glycero-3-phosphocholines (rxn17460; gapfilling)
1,2-Diacyl-sn-glycerol + Phospholipids <=> Lysophospholipids + Triacylglycerols (rxn17462; gapfilling)
CoA + BCAA-dehydrogenase-2MP-DH-lipoyl => Isobutyryl-CoA + BCAA-dehydrogenase-DH-lipoyl (rxn17464; gapfilling)
CO2 + ACP + 3-oxo-cis-vaccenoyl-ACPs => Malonyl-acyl-carrierprotein- + Palmitoleoyl-ACPs (rxn17469; gapfilling)
S-Adenosyl-L-methionine + Acyl-[acyl-carrier protein] <=> 5-Methylthioadenosine + ACP + Acyl-homoserine-lactones (rxn17470; gapfilling)
2-Lysophosphatidylcholines + ACYL-COA <=> CoA + Lecithin (rxn17471; gapfilling)
Glycerone-phosphate + ACYL-COA <=> CoA + CPD-415 (rxn17472; gapfilling)
Lecithin + Sterols <=> 2-Lysophosphatidylcholines + Steryl-Esters (rxn17473; gapfilling)
Acetyl-CoA + Neu5Ac => CoA + N-Acetyl-4-O-acetylneuraminate (rxn17474; gapfilling)
Acetyl-CoA + Neu5Ac => CoA + N-Acetyl-7-O-acetylneuraminate (rxn17475; gapfilling)
S-Acetylphosphopantetheine + DEACETYL-CITRATE-LYASE <=> Phosphopantetheine + CITRATE-LYASE (rxn17476; gapfilling)
2-Acylglycero-Phosphocholines + ACYL-COA <=> CoA + Lecithin (rxn17477; gapfilling)
1-Alkyl-sn-glycero-3-phosphocholines + ACYL-COA <=> CoA + Organyl-acyl-glycero-phosphocholines (rxn17478; gapfilling)
Acetyl-CoA + 1-Alkyl-sn-glycero-3-phosphocholines <=> CoA + Alkyl-acetyl-glycero-phosphocholines (rxn17479; gapfilling)
1,2-Diacyl-sn-glycerol + Sterols <=> CPD-504 + Steryl-Esters (rxn17480; gapfilling)
Fatty-Acyl-CoA + Long-chain-alcohols <=> CoA + Long-Chain-Esters (rxn17481; gapfilling)
3-Beta-Hydroxysterols + Triacylglycerols <=> 1,2-Diacyl-sn-glycerol + 3-Beta-Hydroxysterol-Esters (rxn17482; gapfilling)
Acetyl-CoA + S-Substituted-L-Cysteines <=> CoA + H+ + S-Substituted-N-Acetyl-L-Cysteines (rxn17484; gapfilling)
Lecithin + DOLICHOL <=> 2-Lysophosphatidylcholines + ACYLDOLICHOL (rxn17486; gapfilling)
UDPMurAc(oyl-L-Ala-D-gamma-Glu-L-Lys-D-Ala-D-Ala) + Charged-ALA-tRNAs <=> UDP-N-acetylmuramoyl-L-alanyl-D-glutamyl-N6-(L-alanyl)-L-lysyl-D- alanyl-D-alanine + ALA-tRNAs (rxn17489; gapfilling)
Alkylamines + Protein-L-glutamine <=> NH3 + Protein-N5-alkylglutamines (rxn17490; gapfilling)
UDP-N-acetylglucosamine + 3-(alpha-D-Mannosyl)-beta-D-mannosyl-R <=> UDP + H+ + 3-(2-[N-Acetyl-beta-D-glucosaminyl]-alpha-D-mannosyl)-beta-D- mannosyl-R (rxn17492; gapfilling)
UDP-N-acetylglucosamine + BETA-D-GALACTOSYL-ETCETERA-GALACTOSAMINY <=> UDP + H+ + GALACTOSYL-BETA-GALACTOSAMINYL-R (rxn17493; gapfilling)
Daphnetin + UDP-GLUCOSE <=> UDP + H+ + Daphnin (rxn17494; gapfilling)
CPD-171 + General-Protein-Substrates <=> DOLICHOLP + O-D-MANNOSYL-PROTEIN (rxn17495; gapfilling)
GDP-mannose + tRNAs-Asp-with-queuosine <=> GDP + H+ + CPD-8536 (rxn17496; gapfilling)
ADPglucose + General-Protein-Substrates <=> ADP + CPD-8540 (rxn17498; gapfilling)
Anthocyanidins + UDP-GLUCOSE <=> UDP + H+ + ANTHOCYANIDIN-3-O-D-GLUCOSIDE (rxn17500; gapfilling)
Cyanidin-3-O-rutinosides + UDP-GLUCOSE <=> UDP + H+ + Cyanidin-rutinoside-glucosides (rxn17501; gapfilling)
DOLICHOLP + UDP-GLUCOSE <=> UDP + CPD-166 (rxn17502; conditional)
Indoleacetate + UDP-GLUCOSE => UDP + Indole-3-acetyl-beta-1-D-glucose (rxn17505; gapfilling)
UDP-galactose + CPD-8573 <=> UDP + H+ + BETA-D-GALACTOSYL-ETCETERA-GALACTOSAMINY (rxn17506; gapfilling)
D-Fructose => Sucrose (rxn17507; gapfilling)
UDP-galactose + Core-Protein-L-Ser-Xyl <=> UDP + H+ + CPD-8202 (rxn17511; gapfilling)
UDP-galactose + CPD-8202 <=> UDP + H+ + Gal-Gal-Xyl-Proteins (rxn17513; gapfilling)
UDPglucuronate + Gal-Gal-Xyl-Proteins <=> UDP + H+ + GlcA-Gal-Gal-Xyl-Proteins (rxn17515; gapfilling)
UDP-N-acetylglucosamine + 1,3-alpha-D-Mannosyl-1,2-alpha-D-mannosyl-1,2-alpha-D-mannosyl-D- mannose <=> UDP + H+ + 1,3-alpha-D-mannosyl-1,2-(N-acetyl-alpha-D-glucosaminyl-alpha-D-mannosyl)-1,2-alpha-D-mannosyl-D-mannose (rxn17517; gapfilling)
Sucrose + Alpha-D-Glucans <=> Alternans (rxn17518; gapfilling)
UDP-N-acetylglucosamine + CPD-190 <=> UDP + H+ + NN-DIACETYLCHITOBIOSYLDIPHOSPHODOLICHO (rxn17519; conditional)
GDP-mannose + NN-DIACETYLCHITOBIOSYLDIPHOSPHODOLICHO <=> GDP + H+ + ALPHA-D-MANNOSYLCHITOBIO (rxn17521; conditional)
UDP-N-acetylglucosamine + 6-a-D-mannosyl-b-D-mannosyl-R <=> UDP + H+ + NAc-Glc-Man-Man-R (rxn17523; gapfilling)
UDP-N-acetylglucosamine + b-D-mannosyl-R <=> UDP + H+ + NAc-glucosaminyl-b-D-mannosyl-R (rxn17524; gapfilling)
UDP-N-acetylglucosamine + NAc-Glc-Man-Man-R <=> UDP + H+ + Bis-NAC-GLC-Man-Man-R (rxn17525; gapfilling)
UDP-N-acetylglucosamine + GALACTOSYL-BETA-GALACTOSAMINYL-R <=> UDP + H+ + N-ACETYL-ETCETERA-GALACTOSAMINYL-R (rxn17526; gapfilling)
UDP-N-acetylglucosamine + D-Gal-NAc--Glycoproteins <=> UDP + H+ + GLUCOSAMINYL-13-N-ETCETERA-GALACTOSAMINY (rxn17527; gapfilling)
UDP-N-acetylglucosamine + GLUCOSAMINYL-13-N-ETCETERA-GALACTOSAMINY <=> UDP + H+ + GLUCOSAMINYL-16-ETCETERA-GALACTOSAMINYL- (rxn17528; gapfilling)
UDP-N-acetylglucosamine + B-D-Gal-14-B-D-NAcGln-Glglycopeptides <=> UDP + H+ + N-ACETYL-BETA-D-GLUCOSAMINYL-13-ETCETERA (rxn17529; gapfilling)
UDP-N-acetylglucosamine + B-D-Gal-14-B-D-NAcGln-Glglycopeptides <=> UDP + H+ + N-ACETYL-BETA-D-GLUCOSAMINYL-16-ETCETERA (rxn17530; gapfilling)
UDP-galactose + B-D-Gal-14-B-D-NAcGln-Glglycopeptides <=> UDP + H+ + ALPHA-D-GALACTOSYL-ETCETERA-GLUCOSAMINYL (rxn17531; gapfilling)
UDP-N-acetylglucosamine + 6-2-N-ACETYL-ETCETERA-MANNOSYL-R <=> UDP + 6-26-BISN-ACETYL-ETCETERA-MANNOSYL-R (rxn17533; gapfilling)
1,2-Diacyl-sn-glycerol + UDP-GLUCOSE <=> UDP + H+ + CPD-168 (rxn17534; gapfilling)
UDP-L-rhamnose + Flavonol-3-O-D-Glucosides <=> UDP + Flavonol-3-O-L-Rham-16-D-Glus (rxn17535; gapfilling)
Pyridoxol + UDP-GLUCOSE <=> UDP + H+ + 5'-O-beta-D-Glucosylpyridoxine (rxn17536; gapfilling)
UDP-N-acetylglucosamine + Lactotetraosylceramides <=> UDP + H+ + N-ACETYL-D-GLUCOSAMINYL-13-BETA-D-GALAC (rxn17537; gapfilling)
UDP-N-acetylglucosamine + Lactotetraosylceramides <=> UDP + H+ + N-ACETYL-D-GLUCOSAMINYL-ETCETERA-GLUCOSY (rxn17538; gapfilling)
CH3-N(O)=N-CH2OH + UDP-GLUCOSE <=> UDP + H+ + Cycasin (rxn17539; gapfilling)
UDP-N-acetyl-D-galactosamine + GLUCURONYL-ETCETERA-GALACTOSYLPROTEOGLYC <=> UDP + H+ + ACETYL-ETCETERA-GALACTOSYLPROTEOGLYCAN (rxn17540; gapfilling)
(S)-4-Hydroxymandelonitrile + UDP-GLUCOSE <=> UDP + H+ + Taxiphyllin (rxn17544; gapfilling)
Hydroxyanthraquinones + UDP-GLUCOSE <=> UDP + A-GLUCOSYLOXYANTHRAQUINONE (rxn17545; gapfilling)
Undecaprenyl diphospho N-acetyl-glucosamine + UDP-GLUCOSE <=> UDP + H+ + beta-D-Glucosyl-1,4-N-acetyl-D-glucosaminyldiphosphoundecaprenol (rxn17548; gapfilling)
Nuatigenin + UDP-GLUCOSE <=> UDP + H+ + (20S,22S,25S)-22,25-Epoxyfurost-5-ene-3beta,26-diol 3-O-beta-D-glucoside (rxn17550; gapfilling)
4-Hydroxybenzoate + UDP-GLUCOSE <=> UDP + H+ + 4-(beta-D-Glucosyloxy)benzoate (rxn17553; gapfilling)
UDP-N-acetylglucosamine + O-mannopyranosyl-alpha-13-O-mannopyranos <=> UDP + H+ + CPD-13941 (rxn17555; gapfilling)
UDP-N-acetylglucosamine + L-1-phosphatidyl-inositols <=> UDP + H+ + CPD-452 (rxn17556; gapfilling)
UDP-N-acetylglucosamine + N-ACETYL-BETA-ETCETERA-MANNOSYL-R <=> UDP + N-ACETYL-BETA-D-GLUCOSAMINYL-ETCETERA-MA (rxn17558; gapfilling)
UDP-N-acetylglucosamine + Lactosyl-Ceramides <=> UDP + H+ + Ceramidetrihexoside (rxn17559; gapfilling)
12-DIACYL-3-O-ALPHA-D-GLUCOPYRANOSYL- + UDP-GLUCOSE <=> UDP + H+ + 12-DIACYL-3-O-ALPHA-D-GLUCOPYRANOSYL1 (rxn17561; gapfilling)
H2O + Evodin + UDP-GLUCOSE <=> UDP + 2 H+ + Glucosyl-limonin (rxn17563; gapfilling)
UDPglucuronate + Hyaluronan-NAc-glucosaminide <=> UDP + Hyaluronan-glucuronate-terminal (rxn17565; gapfilling)
Quinol + UDP-GLUCOSE <=> UDP + H+ + Ursin (rxn17567; gapfilling)
Indoxyl + UDP-GLUCOSE <=> UDP + H+ + Indican (rxn17569; gapfilling)
UDP-N-acetylglucosamine + fucosylated-protein <=> UDP + GlcNac-fucosylated-proteins (rxn17571; gapfilling)
UDP-N-acetylglucosamine + GlcA-Gal-Gal-Xyl-Proteins <=> UDP + H+ + GlcNAc-GlcA-Gal-Gal-Xyl-Protein (rxn17572; gapfilling)
UDP-galactose + Lactosyl-Ceramides <=> UDP + H+ + Trihexosylceramide (rxn17579; gapfilling)
UDP-N-acetylglucosamine + Protein-hydroxyprolines <=> UDP + H+ + CPD-6242 (rxn17580; gapfilling)
GDP-mannose + Lipid-linked-mannosyl-oligos <=> Lipid-linked-16-mannosyl-mannose-oligos (rxn17581; gapfilling)
Flavonols + UDP-GLUCOSE <=> UDP + Flavonol-7-O-beta-D-glucosides (rxn17582; gapfilling)
Anthocyanins + UDP-GLUCOSE <=> UDP + Anthocyanin-3-O-beta-D-glucosides (rxn17583; gapfilling)
Flavonol-3-O-B-D-Glucosides + UDP-GLUCOSE <=> UDP + H+ + Flavonol-glucosyl-glucosides (rxn17584; gapfilling)
Maltose <=> Glucose + Oligosaccharides (rxn17585; gapfilling)
Flavonol-glucosyl-glucosides + UDP-GLUCOSE <=> UDP + H+ + Flavonol-glucosyl-glucosyl-glucosides (rxn17586; gapfilling)
UDP-N-acetyl-D-galactosamine + CPD-8595 <=> UDP + H+ + CPD-8945 (rxn17589; gapfilling)
DNA-Hydroxymethyl-cytosines + UDP-GLUCOSE <=> UDP + H+ + Alpha-Glycosylated-Hydroxymethyl-DNAs (rxn17590; gapfilling)
DNA-Hydroxymethyl-cytosines + UDP-GLUCOSE <=> UDP + H+ + Beta-Glycosylated-Hydroxymethylated-DNAs (rxn17591; gapfilling)
Glycosylated-Hydroxymethylcytosine-DNAs + UDP-GLUCOSE <=> UDP + Gluc-Glycosyl-Hydroxymethylcytosine-DNAs (rxn17592; gapfilling)
UDP-galactose + GLYCOPROTEIN-ETCETERA-GALACTOSE <=> UDP + H+ + Galactosyl-fucosyl-galactosyl-R (rxn17593; gapfilling)
UDP-galactose + CPD-8595 <=> UDP + H+ + B-D-Gal-14-B-D-NAcGln-Glglycopeptides (rxn17594; gapfilling)
UDP-N-acetyl-D-galactosamine + GLYCOPROTEIN-ETCETERA-GALACTOSE <=> UDP + H+ + N-Acetyl-alpha-D-galactosaminyl-(1,3)-[alpha-L-fucosyl-(1,2)]-D- galactoside (rxn17595; gapfilling)
UDP-N-acetyl-D-galactosamine + POLYPEPTIDE <=> UDP + N-ACETYL-D-GALACTOSAMINYL-POLYPEPTIDE (rxn17596; gapfilling)
UDP-galactose + Lipopolysaccharides <=> UDP + 3-alpha-D-Galactosyl-[lipopolysaccharide glucose] (rxn17598; gapfilling)
UDP-galactose + 1,2-Diacyl-sn-glycerol <=> UDP + H+ + D-Galactosyl-12-diacyl-glycerols (rxn17600; gapfilling)
UDP-galactose + Ceramides <=> UDP + H+ + A-GALACTOSYLCERAMIDE (rxn17602; gapfilling)
GDP-mannose + Heteroglycans <=> GDP + 2-Alpha-Mannosyl-Heteroglycans (rxn17603; gapfilling)
(Glycerophosphate)n + UDP-GLUCOSE <=> UDP + alpha-D-Glucosylpoly(glycerol phosphate) (rxn17604; gapfilling)
(Ribitol phosphate)n + UDP-GLUCOSE <=> UDP + H+ + beta-D-glucosylpoly (ribotol phosphate) (rxn17605; gapfilling)
UDP-N-acetylglucosamine + Lipopolysaccharides <=> UDP + N-ACETYL-ETCETERA-LIPOPOLYSACCHARIDE (rxn17606; gapfilling)
GDP-mannose + Phosphatidylinositol <=> GDP + H+ + 1-phosphatidyl-myo-inositol 2-mannose (rxn17608; gapfilling)
Lipopolysaccharides + UDP-GLUCOSE <=> UDP + D-Glucosyllipopolysaccharide (rxn17609; gapfilling)
1,3-beta-D-Galactosyl-N-acetyl-D-glucosaminyl-R + GUANOSINE_DIPHOSPHATE_FUCOSE <=> GDP + H+ + 1,3-beta-D-Galactosyl-(alpha-1,4-L-fucosyl)-N-acetyl-D-glucosaminyl- R (rxn17610; gapfilling)
Lipopolysaccharides + UDP-GLUCOSE <=> UDP + Glucosyl-Lipopolysaccharides (rxn17612; gapfilling)
UDP-galactose + Glycosaminoglycans <=> UDP + H+ + D-Galactosylglycosaminoglycans (rxn17613; gapfilling)
H+ + Polyprenyl phosphate + UDP-GLUCOSE <=> UDP + Polyprenylphosphate-glucose (rxn17614; gapfilling)
GDP-mannose + DOLICHOLP <=> GDP + CPD-171 (rxn17615; conditional)
UDP-N-acetyl-D-galactosamine + GM3 <=> UDP + H+ + CPD-1100 (rxn17617; gapfilling)
UDP-N-acetylglucosamine + Protein-L-Asparagine <=> UDP + H+ + CPD-8541 (rxn17618; gapfilling)
UDP-xylose + Core-Protein-L-Serine <=> UDP + H+ + Core-Protein-L-Ser-Xyl (rxn17619; gapfilling)
L-Arginine + NAD-P-OR-NOP <=> Nicotinamide + CPD-557 (rxn17621; gapfilling)
Indole-3-acetyl-myo-inositol + UDP-L-ARABINOSE <=> UDP + H+ + indole-3-yl-acetyl-myo-inositol 3-L-arabinoside (rxn17624; gapfilling)
UDP-xylose + Flavonol-3-O-Glycosides <=> UDP + H+ + Flavonol-3-B-D-Xylosyl-12-B-D-Glycoside (rxn17625; gapfilling)
NAD + Nitrogen-reductases <=> Nicotinamide + ADP-D-ribosyl-nitrogen-reductases (rxn17626; gapfilling)
UDP-xylose + GnGn-GP <=> UDP + 2 H+ + GnGnX-GP (rxn17627; gapfilling)
CMP-N-acetylneuraminate + Lactotetraosylceramides <=> CMP + H+ + ACETYLNEURAMINYL-23-BETA-D-GALACTOSYL-ET (rxn17629; gapfilling)
CMP-N-acetylneuraminate + Lactosyl-Ceramides <=> CMP + H+ + Neu5Ac-alpha2->6Gal-beta1->4Glc-beta1->1'Cer (rxn17630; gapfilling)
CMP-N-acetylneuraminate + CPD-7188 <=> CMP + H+ + GD1a (rxn17631; gapfilling)
CMP-N-acetylneuraminate + Glycano-1,3-(N-acetyl-alpha-D-galactosaminyl)-glycoprotein <=> CMP + H+ + glycano-(2,6-alpha-N-acetylneuraminyl)-(N-acetyl-D-galactosaminyl)-glycoprotein (rxn17632; gapfilling)
CMP-N-acetylneuraminate + BETA-D-GALACTOSYL-ETCETERA-GALACTOSAMINY <=> CMP + H+ + alpha-N-Acetylneuraminyl-2,3-beta-D-galactosyl-1,3-N-acetyl-alpha-D- galactosaminyl-R (rxn17633; gapfilling)
CMP-N-acetylneuraminate + D-Galactosyl-12-diacyl-glycerols <=> CMP + H+ + 12-DIACYL-3-3-ETCETERA-GLYCEROL (rxn17634; gapfilling)
CMP-N-acetylneuraminate + B-D-Gal-14-B-D-NAcGln-Glglycopeptides <=> CMP + alpha-N-Acetylneuraminyl-2,3-beta-D-galactosyl-1,4-N-acetyl-D- glucosaminyl-glycoprotein (rxn17635; gapfilling)
CMP-N-acetylneuraminate + alpha-N-acetylneuraminyl-(2->3)-beta-D-galactosyl-(1->3)-N-acetyl-D-galactosaminyl-R <=> CMP + H+ + alpha-N-acetylneuraminyl-(2->3)-beta-D-galactose-(1->3)-(alpha-N-acetylneuraminyl-(2->6))-N-acetyl-D-galactosaminyl-R (rxn17636; gapfilling)
CMP-N-acetylneuraminate + Lactosyl-Ceramides <=> CMP + H+ + GM3 (rxn17637; gapfilling)
Isopentenyldiphosphate => PPi (rxn17638; gapfilling)
Geranylgeranyl diphosphate + DL-Glyceryl 1-phosphate => PPi + sn-3-O-(geranylgeranyl)glyceryl 1-phosphate (rxn17641; gapfilling)
Geranylgeranyl diphosphate + sn-3-O-(geranylgeranyl)glyceryl 1-phosphate => PPi + 2,3-Bis-O-(geranylgeranyl)glycerol 1-phosphate (rxn17642; gapfilling)
Spermidine + EIF5A-LYSINE <=> 1,3-Propanediamine + CPD-9973 (rxn17644; gapfilling)
Farnesyldiphosphate + PROT-CYS <=> PPi + S-FARNESYL-PROTEIN (rxn17646; gapfilling)
2 Geranylgeranyl diphosphate + PROT-CYS <=> 2 PPi + 2 S-GERANYLGERANYL-PROTEIN (rxn17647; gapfilling)
L-Asparagine + 2-Oxo-carboxylates <=> 2-Oxosuccinamate + Amino-Acids-20 (rxn17651; gapfilling)
2-Oxoglutarate + Aromatic-Amino-Acids <=> L-Glutamate + Aromatic-Oxoacids (rxn17654; gapfilling)
2-Oxoglutarate + CPD-14020 <=> L-Glutamate + DTDP-4-DEHYDRO-6-DEOXY-D-GALACTOSE (rxn17655; gapfilling)
Glyoxalate + Aromatic-Amino-Acids <=> Glycine + Aromatic-Oxoacids (rxn17656; gapfilling)
Glyoxalate + Kynurenine <=> Glycine + 4-(2-Aminophenyl)-2,4-dioxobutanoate (rxn17657; gapfilling)
2-Oxoglutarate + Kynurenine <=> L-Glutamate + 4-(2-Aminophenyl)-2,4-dioxobutanoate (rxn17658; gapfilling)
2-Oxoglutarate + D-4-hydroxyphenylglycine <=> L-Glutamate + 4-Hydroxybenzoylformate (rxn17659; gapfilling)
2-Oxoglutarate + Putrescine <=> H2O + L-Glutamate + H+ + 1-Pyrroline (rxn17660; gapfilling)
ATP + Deoxy-Ribonucleosides <=> ADP + H+ + Deoxy-Ribonucleoside-Monophosphates (rxn17665; gapfilling)
ATP + 1-PHOSPHATIDYL-1D-MYO-INOSITOL-5-PHOSPHA <=> ADP + H+ + PHOSPHATIDYL-MYO-INOSITOL-45-BISPHOSPHA (rxn17666; gapfilling)
ATP + CPD-177 <=> ADP + H+ + 1-PHOSPHATIDYL-1D-MYO-INOSITOL-35-BISPH (rxn17668; gapfilling)
ATP + PHOSPHATIDYL-MYO-INOSITOL-45-BISPHOSPHA <=> ADP + H+ + PHOSPHATIDYLINOSITOL-345-TRIPHOSPHATE (rxn17670; gapfilling)
ATP + CPD-1108 <=> ADP + H+ + 1-PHOSPHATIDYL-1D-MYO-INOSITOL-34-BISPH (rxn17671; gapfilling)
Adenosyl cobinamide + Purine-Triphosphates <=> H+ + Adenosyl cobinamide phosphate + Purine-Diphosphates (rxn17672; gapfilling)

These steps belong to the pathway Other reactions. (part 18 of 37)